Organism: Heliobacterium modesticaldum (strain ATCC 51547 / Ice1)

Sub-pathway: N-acetyl-alpha-D-glucosamine 1-phosphate from alpha-D-glucosamine 6-phosphate (route II)
Step 2 of 2: Bifunctional protein GlmU, gene glmU (Helmi_12020), UniProt B0TBA0, EC 2.7.7.23, 2.3.1.157
  alpha-D-glucosamine 1-phosphate + acetyl-CoA = N-acetyl-alpha-D-glucosamine 1-phosphate + CoA + H(+) [RHEA:13725]
  N-acetyl-alpha-D-glucosamine 1-phosphate + UTP + H(+) = UDP-N-acetyl-alpha-D-glucosamine + diphosphate [RHEA:13509]
  Cofactors: Mg(2+)
  Location: Cytoplasm
  Function: Catalyzes the last two sequential reactions in the de novo biosynthetic pathway for UDP-N-acetylglucosamine (UDP-GlcNAc). The C-terminal domain catalyzes the transfer of acetyl group from acetyl coenzyme A to glucosamine-1-phosphate (GlcN-1-P) to produce N-acetylglucosamine-1-phosphate (GlcNAc-1-P), which is converted into UDP-GlcNAc by the transfer of uridine 5-monophosphate (from uridine 5-triphosphate), a reaction catalyzed by the N-terminal domain.
  Evidence for the pathway: by sequence model

Sub-pathway: UDP-N-acetyl-alpha-D-glucosamine from N-acetyl-alpha-D-glucosamine 1-phosphate
Step 1 of 1: Bifunctional protein GlmU, gene glmU (Helmi_12020), UniProt B0TBA0, EC 2.7.7.23, 2.3.1.157
  alpha-D-glucosamine 1-phosphate + acetyl-CoA = N-acetyl-alpha-D-glucosamine 1-phosphate + CoA + H(+) [RHEA:13725]
  N-acetyl-alpha-D-glucosamine 1-phosphate + UTP + H(+) = UDP-N-acetyl-alpha-D-glucosamine + diphosphate [RHEA:13509]
  Cofactors: Mg(2+)
  Location: Cytoplasm
  Evidence for the pathway: by sequence model

Pathway: UDP-N-acetyl-alpha-D-glucosamine biosynthesis (nucleotide-sugar biosynthesis) in Heliobacterium modesticaldum (strain ATCC 51547 / Ice1).
